Candidate Homo sapiens genes, from OCR of the figure and alias matching: IRS1, IRS2, GC, ABHD15, PDE3B, FAP, ABHD5, PLIN1, PNPLA2, MAG

Caption: Activation of the seven transmembrane β-adrenergic receptors (β-AR) on adipocytes by norepinephrine (NE), leads to Gs-dependent activation of adenylyl cyclase (AC) to increase intracellular levels of cyclic-AMP (cAMP). cAMP activates protein kinase A (PKA) to phosphorylate (P) PLIN1, which release ABHD5 to fully activate PNPLA2 TAG hydrolase activity and release a fatty acid (FA). PKA also phosphorylates HSL to promote its translocation to PLIN1 and increase its DAG hydrolase activity to release a FA and produce MAG. MAG is hydrolyzed by MGL to release a final FA and glycerol. Lipolysis can also be stimulated by natriuretic peptide (NP) which signals through the NP receptor-A (NPR-A) to increase guanylyl cyclase (GC)/cyclic-GMP (cGMP) and activation of protein kinase G (PKG). PKG can also phosphorylate HSL and PLIN1. Insulin, the main anti-lipolytic hormone (red lines), signals through the insulin receptor (IR) and insulin receptor substrate 1 and 2 (IRS1/2) to increase activity of phosphoinositide 3-kinase (PI3K) and levels of PIP3. PIP3 activates the kinase AKT, which through currently unknown mechanisms (?), activates phosphodiesterase 3B (PDE3B) to hydrolyze cAMP to AMP. ABHD15, an AKT phosphorylation substrate, is required for the anti-lipolytic action of insulin and can bind to and stabilize PDE3B. Dotted line indicates movement of proteins, while the dashed red line notes currently unclear pathway of regulation.
Paper: Adipocyte Lipolysis: from molecular mechanisms of regulation to disease and therapeutics. Alexander Yang, et al. Biochem J. ;477(5):985-1008. PMC7187988, F2
Pathway figure: Hormonal control of adipocyte lipolysis
